Neural crest cell migration, reduced leads to transposition of the great arteries
Key event relationship 2563, AOP-Wiki
Upstream event: Neural crest cell migration, reduced
Downstream event: transposition of the great arteries

Part of:
- Inhibition of RALDH2 causes reduced all-trans retinoic acid levels, leading to transposition of the great arteries (AOP 436)

Description:
Neural crest cells (NCCs) migrate into the pharyngeal arches 3, 4, and 6. The cardiac NCCs (cNCCs) differentiate into smooth muscle cells (SMCs) between E10.5-E13.5 in mice and between HH14-HH28 in chicken. The left fourth pharyngeal arch artery (PAA) in mammals persists and forms the segment of the aortic arch (AA) connecting the aortic sac and the descending aorta. The sixth PAA will form the pulmonary veins.

Biological plausibility:
The biological plausibility of this relationship is high. Abnormal cNCCs in mouse mutants show regression of the left fourth PAA resulting in an interrupted aortic arch (IAA) also referred to as type b interruption. cNCCs contribute to outflow tract (OFT) septation, vascular remodeling, cardiac valve formation, and possibly also to myocardial development and the conduction system (Plein et al., 2015). When comparing PAA development between taxa there is a difference in aortic arch anatomy. Avian species have a right-sided aortic arch and mammals have a left-sided aortic arch (Gittenberger-de Groot et al., 2006). The relationship between cNCCs and transposition of the great arteries became for the first time very clear in the chick-ablation model by Kirby et al. that showed a spectrum of aortic arch malformations with the fourth and sixth segments as being most vulnerable (Hutson & Kirby, 2007; Kirby, 1993; Kirby et al., 1983; Kirby & Waldo, 1995). This model was more difficult to copy in mammals, yet mouse knock-out models of endothelin 1, semaphoring 3 and Vegf164 could be traced to disturbed NCC migration and differentiation (Gittenberger-de Groot et al., 2006). As the role of cNCCs in OFT septation and aortic arch remodeling is critical in birds and mammals, this is less well understood in vertebrates (Chin et al., 2012). Zebrafish have a different circulation system as compared to mammals and e.g. don’t have a separate systemic and pulmonary circulation or an OFT septum, but they do have cNCCs. The cNCCs in zebrafish arise from a broader region of the neural tube and contributes to all cardiac regions (Chin et al., 2012; Sato et al., 2006).

Empirical evidence:
Evidence for the relationship between cNCCs and transposition of the great arteries mainly resides from cNCCs ablation studies and later also from gene expression knock-out studies. Evidence for quantitative relationships is low. From the chick-ablation study specific to cNCCs, the third, fourth and sixth PAAs were targeted and showed the formation of PAAs being transformed and remodeled into the asymmetric great arteries (Kirby et al., 1983). The cNCCs differentiate into SMCs of the AA arteries for their patterning and persistence. However, they are not necessarily required for formation of these arteries (Porras & Brown, 2008). cNCC ablation in the chick model led to a malformed OFT and AA like persistent truncus arteriosus (PTA), teratology of Fallot and interrupted AA type B, overriding aorta, and ventricular septal defects (Creazzo et al., 1998; Kirby, 1993; Porras & Brown, 2008).
Studying the cNCC contribution to cardiovascular development in mammals was more difficult because of a lack of appropriate cNCC markers and it was difficult to manipulate embryonic tissue in mice (Creazzo et al., 1998). The cNCC in mammals was first mapped using a transgenic Lac-Z line (Aoto et al., 2015). Afterwards, cNCCs were studied using a Cre-Lox to lineage in Wnt1-Cre and Pax3-Cre mice (Jiang et al., 2000; Waldo et al., 1996). The heart defects that were observed in the chick ablation model as reviewed by Creazzo et al., were also found in mammals when Pax3 was knocked-out in mouse NCCs, which also resulted in alterations of connexin 43 expression in the ascending aorta (Creazzo et al., 1998; Jain et al., 2011).
Looking at AA anomalies, multiple genes related to cNCCs can be disturbed and were reviewed by Kemeda in 2009 (Kameda, 2009). Such genes involved Pax3, Alk5 (receptor of Tgfβ), Alk2 (Bmp type 1 receptor), and semaphoring 3C (Kameda, 2009). VEGF also has a role in OFT and PAA remodeling (Stalmans et al 2003). Furthermore, signaling pathways in mice such as the endothelin pathway (Clouthier et al., 1998; Kurihara et al., 1995; Morishima et al., 2003), but also mutation in TGFβ, BMP, and Smad resulted in impaired AA patterning resulted in impaired AA patterning (Molin et al., 2004; Nie et al., 2008). TGFβ2 mouse KOs also showed OFT and AA defects, and is particularly important to vascular remodeling (Kubalak et al., 2002).
Various KO genes specific to cNCCs resulted in IAA where some genes showed to affect migration and others affected subsequent development. cNCC loss of the TGFβ receptor II (Tgfbr2) showed disturbed SMC differentiation and remodeling of the OFT and PAAs in mice (Wurdak et al., 2005). However, in another NCC specific Tgfbr2 mutant study, no altered NCC specification to SMC developed, but cardiovascular malformation PTA and IAA-B did develop (Choudhary et al., 2006). Specific NCC loss of the ALK5 (TGFβ receptor) also caused PAA and OFT defects because of impaired postmigratory cNCC survival (J. Wang et al., 2006). NCC targeted deletion of Fak (focal adhesion kinase), involved in integrin, FGF, and TGFβ pathways, led to PTA, overriding aorta, ventricular septal defect, and type B interruption of the aortic arch (Vallejo-Illarramendi et al., 2009). Downstream effectors of Fak include Cdc42, Crkl, and Erk1/2 involved in cytoskeletal reorganization (Vallejo-Illarramendi et al., 2009). Cell division cycle 42 (cdc42) regulates cytoskeleton remodeling as a molecular switch and its deletion in mouse NCCs caused a halted NCC migration midway the pharyngeal arches that eventually resulted in PTA, hypomorphic pulmonary arteries, IAA and right sided aortic arches (Liu et al., 2013).
The Sem3c pathway also seems to be involved in the relationship between cNCCs and great artery formation. NCCs GATA6 inactivation results in PTA and IAA and similar inactivation in SMCs showed the same defects. These observed defects were associated with dysregulated Sem3c expression (Lepore et al., 2006).
NRP1 (SEMA3C receptor) KO in cNCCs altered migration in chicken (Toyofuku et al., 2008). Mice lacking NRP1 and NRP2 also show AA and OFT defects (Gu et al., 2003). However, proof for SEMA3C to be involved in mammalian cNCCs is lacking (Plein et al., 2015). In fact, the exact role of cNCCs in the asymmetry of vascular remodeling is not completely understood (Plein et al., 2015).
Mice with NCC specific Notch inactivation resulted in AA patterning defects, pulmonary artery stenosis, and ventricular septal defects and plays both in vitro and in vivo a role in cNCC differentiation to SMCs (High et al., 2007; Jain et al., 2010). A mutation of the gene MAML, which is under the Pax3 promotor, can block Notch signaling (Manderfield et al., 2012; Yamagishi, 2021).

Uncertainties and inconsistencies:
Despite the seemingly clear role of cNCCs in great artery formation, also other progenitors contribute to AAA remodeling that are in cross-talk with the cNCCs, such as the pharyngeal mesoderm and endoderm (Franco & Campione, 2003; Gittenberger-de Groot et al., 2006). Furthermore, cNCC ablation also results in altered SHF proliferation and abnormal myocardial function as secondary effects (Farrell et al., 2001; Farrell & Kirby, 2001; Leatherbury et al., 1990; Waldo et al., 2005).

References:
Aoto, K., Sandell, L. L., Butler Tjaden, N. E., Yuen, K. C., Watt, K. E. N., Black, B. L., Durnin, M., & Trainor, P. A. (2015). Mef2c-F10N enhancer driven β-galactosidase (LacZ) and Cre recombinase mice facilitate analyses of gene function and lineage fate in neural crest cells. Developmental Biology, 402(1), 3–16. https://doi.org/10.1016/J.YDBIO.2015.02.022
Chin, A. J., Saint-Jeannet, J. P., & Lo, C. W. (2012). How insights from cardiovascular developmental biology have impacted the care of infants and children with congenital heart disease. Mechanisms of Development, 129(5–8), 75–97. https://doi.org/10.1016/J.MOD.2012.05.005
Choudhary, B., Ito, Y., Makita, T., Sasaki, T., Chai, Y., & Sucov, H. M. (2006). Cardiovascular malformations with normal smooth muscle differentiation in neural crest-specific type II TGFbeta receptor (Tgfbr2) mutant mice. Developmental Biology, 289(2), 420–429. https://doi.org/10.1016/J.YDBIO.2005.11.008
Clouthier, D. E., Hosoda, K., Richardson, J. A., Williams, S. C., Yanagisawa, H., Kuwaki, T., Kumada, M., Hammer, R. E., & Yanagisawai, M. (1998). Cranial and cardiac neural crest defects in endothelin-A receptor-deficient mice. Development, 125(5), 813–824. https://doi.org/10.1242/dev.125.5.813
Creazzo, T. L., Godt, R. E., Leatherbury, L., Conway, S. J., & Kirby, M. L. (1998). Role of cardiac neural crest cells in cardiovascular development. Annual Review of Physiology, 60, 267–286. https://doi.org/10.1146/annurev.physiol.60.1.267
Farrell, M. J., Burch, J. L., Wallis, K., Rowley, L., Kumiski, D., Stadt, H., Godt, R. E., Creazzo, T. L., & Kirby, M. L. (2001). FGF-8 in the ventral pharynx alters development of myocardial calcium transients after neural crest ablation. Journal of Clinical Investigation, 107(12), 1509–1517. https://doi.org/10.1172/JCI9317
Farrell, M. J., & Kirby, M. L. (2001). Cell biology of cardiac development. International Review of Cytology, 202, 99–158. https://doi.org/10.1016/S0074-7696(01)02004-6
Franco, D., & Campione, M. (2003). The role of Pitx2 during cardiac development. Linking left-right signaling and congenital heart diseases. Trends in Cardiovascular Medicine, 13(4), 157–163. https://doi.org/10.1016/S1050-1738(03)00039-2
Gittenberger-de Groot, A. C., Azhar, M., & Molin, D. G. M. (2006). Transforming growth factor beta-SMAD2 signaling and aortic arch development. Trends in Cardiovascular Medicine, 16(1), 1–6. https://doi.org/10.1016/J.TCM.2005.09.006
Gu, C., Rodriguez, E. R., Reimert, D. v., Shu, T., Fritzsch, B., Richards, L. J., Kolodkin, A. L., & Ginty, D. D. (2003). Neuropilin-1 conveys semaphorin and VEGF signaling during neural and cardiovascular development. Developmental Cell, 5(1), 45–57. https://doi.org/10.1016/S1534-5807(03)00169-2
High, F. A., Zhang, M., Proweller, A., Tu, L. L., Parmacek, M. S., Pear, W. S., & Epstein, J. A. (2007). An essential role for Notch in neural crest during cardiovascular development and smooth muscle differentiation. The Journal of Clinical Investigation, 117(2), 353–363. https://doi.org/10.1172/JCI30070
Hutson, M. R., & Kirby, M. L. (2007). Model systems for the study of heart development and disease. Cardiac neural crest and conotruncal malformations. Seminars in Cell and Developmental Biology, 18(1), 101–110. https://doi.org/10.1016/J.SEMCDB.2006.12.004
Jain, R., Engleka, K. A., Rentschler, S. L., Manderfield, L. J., Li, L., Yuan, L., & Epstein, J. A. (2011). Cardiac neural crest orchestrates remodeling and functional maturation of mouse semilunar valves. Journal of Clinical Investigation, 121(1), 422–430. https://doi.org/10.1172/JCI44244
Jain, R., Rentschler, S., & Epstein, J. A. (2010). Notch and cardiac outflow tract development. Annals of the New York Academy of Sciences, 1188, 184–190. https://doi.org/10.1111/j.1749-6632.2009.05099.x
Jiang, X., Rowitch, D. H., Soriano, P., McMahon, A. P., & Sucov, H. M. (2000). Fate of the mammalian cardiac neural crest. Development, 127(8), 1607–1616. https://doi.org/10.1242/dev.127.8.1607
Kameda, Y. (2009). Hoxa3 and signaling molecules involved in aortic arch patterning and remodeling. Cell and Tissue Research, 336(2), 165–178. https://doi.org/10.1007/S00441-009-0760-7
Kirby, M. L. (1993). Cellular and molecular contributions of the cardiac neural crest to cardiovascular development. Trends in Cardiovascular Medicine, 3(1), 18–23. https://doi.org/10.1016/1050-1738(93)90023-Y
Kirby, M. L., Gale, T. F., & Stewart, D. E. (1983). Neural crest cells contribute to normal aorticopulmonary septation. Science, 220(4601), 1059–1061. https://doi.org/10.1126/science.6844926
Kirby, M. L., & Waldo, K. L. (1995). Neural crest and cardiovascular patterning. Circulation Research, 77(2), 211–215. https://doi.org/10.1161/01.RES.77.2.211
Kubalak, S. W., Hutson, D. R., Scott, K. K., & Shannon, R. A. (2002). Elevated transforming growth factor β2 enhances apoptosis and contributes to abnormal outflow tract and aortic sac development in retinoic X receptor α knockout embryos. Development, 129(3), 733–746. https://doi.org/10.1242/dev.129.3.733
Kurihara, Y., Kurihara, H., Oda, H., Maemura, K., Nagai, R., Ishikawa, T., & Yazaki, Y. (1995). Aortic arch malformations and ventricular septal defect in mice deficient in endothelin-1. Journal of Clinical Investigation, 96(1), 293–300. https://doi.org/10.1172/JCI118033
Leatherbury, L., Gauldin, H. E., Waldo, K., & Kirby, M. L. (1990). Microcinephotography of the developing heart in neural crest-ablated chick embryos. Circulation, 81(3), 1047–1057. https://doi.org/10.1161/01.CIR.81.3.1047
Lepore, J. J., Mericko, P. A., Cheng, L., Lu, M. M., Morrisey, E. E., & Parmacek, M. S. (2006). GATA-6 regulates semaphorin 3C and is required in cardiac neural crest for cardiovascular morphogenesis. The Journal of Clinical Investigation, 116(4), 929–939. https://doi.org/10.1172/JCI27363
Liu, Y., Jin, Y., Li, J., Seto, E., Kuo, E., Yu, W., Schwartz, R. J., Blazo, M., Zhang, S. L., & Peng, X. (2013). Inactivation of Cdc42 in neural crest cells causes craniofacial and cardiovascular morphogenesis defects. Developmental Biology, 383(2), 239–252. https://doi.org/10.1016/J.YDBIO.2013.09.013
Manderfield, L. J., High, F. A., Engleka, K. A., Liu, F., Li, L., Rentschler, S., & Epstein, J. A. (2012). Notch activation of Jagged1 contributes to the assembly of the arterial wall. Circulation, 125(2), 314–323. https://doi.org/10.1161/CIRCULATIONAHA.111.047159
Molin, D. G. M., Poelmann, R. E., DeRuiter, M. C., Azhar, M., Doetschman, T., & Gittenberger-de Groot, A. C. (2004). Transforming growth factor β-SMAD2 signaling regulates aortic arch innervation and development. Circulation Research, 95(11), 1109–1117. https://doi.org/10.1161/01.RES.0000150047.16909.ab
Morishima, M., Yanagisawa, H., Yanagisawa, M., & Baldini, A. (2003). Ece1 and Tbx1 define distinct pathways to aortic arch morphogenesis. Developmental Dynamics : An Official Publication of the American Association of Anatomists, 228(1), 95–104. https://doi.org/10.1002/DVDY.10358
Nie, X., Deng, C. xia, Wang, Q., & Jiao, K. (2008). Disruption of Smad4 in neural crest cells leads to mid-gestation death with pharyngeal arch, craniofacial and cardiac defects. Developmental Biology, 316(2), 417–430. https://doi.org/10.1016/J.YDBIO.2008.02.006
Plein, A., Fantin, A., & Ruhrberg, C. (2015). Neural crest cells in cardiovascular development. In Current Topics in Developmental Biology (1st ed., Vol. 111). Elsevier Inc. https://doi.org/10.1016/bs.ctdb.2014.11.006
Porras, D., & Brown, C. B. (2008). Temporal-spatial ablation of neural crest in the mouse results in cardiovascular defects. Developmental Dynamics : An Official Publication of the American Association of Anatomists, 237(1), 153–162. https://doi.org/10.1002/DVDY.21382
Sato, M., Tsai, H. J., & Yost, H. J. (2006). Semaphorin3D regulates invasion of cardiac neural crest cells into the primary heart field. Developmental Biology, 298(1), 12–21. https://doi.org/10.1016/J.YDBIO.2006.05.033
Toyofuku, T., Yoshida, J., Sugimoto, T., Yamamoto, M., Makino, N., Takamatsu, H., Takegahara, N., Suto, F., Hori, M., Fujisawa, H., Kumanogoh, A., & Kikutani, H. (2008). Repulsive and attractive semaphorins cooperate to direct the navigation of cardiac neural crest cells. Developmental Biology, 321(1), 251–262. https://doi.org/10.1016/j.ydbio.2008.06.028
Vallejo-Illarramendi, A., Zang, K., & Reichardt, L. F. (2009). Focal adhesion kinase is required for neural crest cell morphogenesis during mouse cardiovascular development. The Journal of Clinical Investigation, 119(8), 2218–2230. https://doi.org/10.1172/JCI38194
Waldo, K. L., Hutson, M. R., Stadt, H. A., Zdanowicz, M., Zdanowicz, J., & Kirby, M. L. (2005). Cardiac neural crest is necessary for normal addition of the myocardium to the arterial pole from the secondary heart field. Developmental Biology, 281(1), 66–77. https://doi.org/10.1016/J.YDBIO.2005.02.011
Waldo, K. L., Kumiski, D., & Kirby, M. L. (1996). Cardiac neural crest is essential for the persistence rather than the formation of an arch artery. Developmental Dynamics, 205(3), 281–292. https://doi.org/10.1002/(SICI)1097-0177(199603)205:3<281::AID-AJA8>3.0.CO;2-E
Wang, J., Nagy, A., Larsson, J., Dudas, M., Sucov, H. M., & Kaartinen, V. (2006). Defective ALK5 signaling in the neural crest leads to increased postmigratory neural crest cell apoptosis and severe outflow tract defects. BMC Developmental Biology, 6. https://doi.org/10.1186/1471-213X-6-51
Wurdak, H., Ittner, L. M., Lang, K. S., Leveen, P., Suter, U., Fischer, J. A., Karlsson, S., Born, W., & Sommer, L. (2005). Inactivation of TGFβ signaling in neural crest stem cells leads to multiple defects reminiscent of DiGeorge syndrome. Genes and Development, 19(5), 530–535. https://doi.org/10.1101/gad.317405
Yamagishi, H. (2021). Cardiac neural crest. Cold Spring Harbor Perspectives in Biology, 13(1), 1–18. https://doi.org/10.1101/CSHPERSPECT.A036715